Chitosan (cpd26712) in ModelSEED biochemistry

formula C30H51N4O20R2, charge 1; SMILES *O[C@@H]1O[C@H](CO)[C@@H](O[C@@H]2O[C@H](CO)[C@@H](O[C@@H]3O[C@H](CO)[C@@H](O[C@@H]4O[C@H](CO)[C@@H](O*)[C@H](O)[C@H]4NC(C)=O)[C@H](O)[C@H]3NC(C)=O)[C@H](O)[C@H]2[NH3+])[C@H](O)[C@H]1NC(C)=O

Synonyms: beta-1,4-poly-D-glucosamine

MetaCyc Chitosan; BiGG chitos

Formed in:
- H2O + CHITIN <=> Acetate + Chitosan (rxn19293, EC 3.5.1.41)
- H2O + Chitosan <=> GLUM + Chitosan (rxn60828)
Consumed in:
- Chitosan <=> 2 Chitosan-fragments (rxn17912, EC 3.2.1.132)
- H2O + Chitosan <=> Chitosan-fragments (rxn45278, EC 3.2.1.132)